# DYRK4 (dual specificity tyrosine phosphorylation regulated kinase 4)

Organism: Homo sapiens
Source: PhosphoSitePlus regulatory sites

Modified sites with a known effect (1):
- Y264 phosphorylation: EHQKVYTyIQSRFYR | domain Pkinase | function: phosphorylation; enzymatic activity, induced | note: Peptide 285 phosphorylation | PMID 21127067

Protein type: EC 2.7.12.1; KINASE; Kinase, protein; Protein kinase, CMGC; Protein kinase, dual-specificity (non-receptor)
UniProt: Q9NR20
